Pathway: glycerophospholipid metabolism
Organism: Haloferax volcanii (strain ATCC 29605 / DSM 3757 / JCM 8879 / NBRC 14742 / NCIMB 2012 / VKM B-1768 / DS2) (Halobacterium volcanii)

Class: Membrane lipid metabolism

Member: Digeranylgeranylglycerophospholipid reductase, gene HVO_1799, UniProt D4GSC3, EC 1.3.-.-
  a 2,3-bis-O-(geranylgeranyl)-sn-glycerol 1-phospholipid + 8 AH2 => a 2,3-bis-O-phytanyl-sn-glycerol 1-phospholipid + 8 A [RHEA:64376] PMID:22469971
  2,3-bis-O-(geranylgeranyl)-sn-glycerol 1-phosphate + 8 AH2 => 2,3-bis-O-(phytanyl)-sn-glycerol 1-phosphate + 8 A [RHEA:64368]
  CDP-2,3-bis-O-(geranylgeranyl)-sn-glycerol + 8 AH2 => CDP-2,3-bis-O-(phytanyl)-sn-glycerol + 8 A [RHEA:84207]
  archaetidylserine + 8 AH2 => 2,3-bis-O-phytanyl-sn-glycero-3-phospho-L-serine + 8 A [RHEA:84215]
  Cofactors: FAD
